Automatic matches of the figure's words to Homo sapiens gene names (unchecked): LRP6, LRP5, CTNNB1, GSK3B, LINC00210, LINC01354, LINC00673, APC, CYTOR

Caption: “Wnt ON”: When Wnt ligands bind to a receptor complex, including Frizzled (Fz), and its co-receptor, LRP5/6, the receptor is activated and DVL phosphorylation occurs. This leads to the deactivation of the destruction complex, which is composed of AXIN, APC, GSK3b, and CK1a. Subsequently, stabilized β-catenin migrates to the nucleus to interact with TCF/LEF and trigger the downstream gene expression. “Wnt OFF”: In the absence of Wnt ligand, GSK3β and CK1α phosphorylate β-catenin, resulting in ubiquitin-mediated proteolysis of β-catenin.
Paper: Long noncoding RNAs: fine-tuners hidden in the cancer signaling network. Shanshan Zhao, et al. Cell Death Discov. 2021;7:283. PMC8505617, F1
Pathway figure: The canonical Wnt/Beta-catenin signaling pathway and the interactions between lncRNAs and the pathway
